Slc27a1, solute carrier family 27 (fatty acid transporter), member 1 (Rattus norvegicus)

Lipid-related gene in the LIPID MAPS Proteome Database (LMP012838). Gene ID 94172. UniProt Q6GMM8.

Synonyms: FATP;
Alternate names: long-chain fatty acid transport protein 1; FATP-1; fatty acid transport protein 1; solute carrier family 27 member 1; solute carrier family 27, member 1;
Map Location: 16p14
Summary: involved in myocardial fatty acid uptake [RGD, Feb 2006]
KEGG pathways: PPAR signaling pathway
Reactome pathways: Fatty acid, triacylglycerol, and ketone body metabolism; Metabolism; Metabolism of lipids and lipoproteins; PPARA activates gene expression; Regulation of lipid metabolism by Peroxisome proliferator-activated receptor alpha (PPARalpha); SLC-mediated transmembrane transport; Transmembrane transport of small molecules; Transport of fatty acids; Transport of vitamins, nucleosides, and related molecules
GO function: fatty acid transporter activity (IEA); very long-chain fatty acid-CoA ligase activity (IEA)
GO process: adiponectin-activated signaling pathway (IEA); cardiolipin biosynthetic process (IEA); long-chain fatty acid transport (IEA); medium-chain fatty acid transport (IEA); negative regulation of phospholipid biosynthetic process (IEA); phosphatidic acid biosynthetic process (IEA); phosphatidylcholine biosynthetic process (IEA); phosphatidylethanolamine biosynthetic process (IEA); phosphatidylinositol biosynthetic process (IEA); phosphatidylserine biosynthetic process (IEA); positive regulation of heat generation (IEA); positive regulation of protein serine/threonine kinase activity (IEA); response to cold (IEA); response to insulin (IEA)
GO component: endoplasmic reticulum (IEA); membrane (IEA)
Domains: AMP-binding enzyme C-terminal domain; AMP-binding, conserved site; AMP-dependent synthetase/ligase